Organism: Sus scrofa (Pig)

Member: Diacylglycerol kinase alpha, gene DGKA, UniProt P20192, EC 2.7.1.107, 2.7.1.93
  a 1,2-diacyl-sn-glycerol + ATP => a 1,2-diacyl-sn-glycero-3-phosphate + ADP + H(+) [RHEA:10272] PMID:8034597, PMID:8809050
  a 1-O-alkyl-sn-glycerol + ATP => a 1-O-alkyl-sn-glycero-3-phosphate + ADP + H(+) [RHEA:16937]
  1-O-alkyl-2-acyl-sn-glycerol + ATP => 1-O-alkyl-2-acyl-sn-glycero-3-phosphate + ADP + H(+) [RHEA:44072]
  1,2-dihexadecanoyl-sn-glycerol + ATP => 1,2-dihexadecanoyl-sn-glycero-3-phosphate + ADP + H(+) [RHEA:63324]
  1-hexadecanoyl-2-(9Z-octadecenoyl)-sn-glycerol + ATP => 1-hexadecanoyl-2-(9Z-octadecenoyl)-sn-glycero-3-phosphate + ADP + H(+) [RHEA:43416]
  2-(9Z-octadecenoyl)-glycerol + ATP => 2-(9Z-octadecenoyl)-sn-glycero-3-phosphate + ADP + H(+) [RHEA:63328]
  1,2-di-(9Z-octadecenoyl)-sn-glycerol + ATP => 1,2-di-(9Z-octadecenoyl)-sn-glycero-3-phosphate + ADP + H(+) [RHEA:40327] PMID:23949095, PMID:8034597
  1-octadecanoyl-2-(5Z,8Z,11Z,14Z-eicosatetraenoyl)-sn-glycerol + ATP => 1-octadecanoyl-2-(5Z,8Z,11Z,14Z-eicosatetraenoyl)-sn-glycero-3-phosphate + ADP + H(+) [RHEA:40323] PMID:8034597
  1,2-didecanoyl-sn-glycerol + ATP => 1,2-didecanoyl-sn-glycero-3-phosphate + ADP + H(+) [RHEA:43428] PMID:8034597
  1-O-hexadecyl-2-acetyl-sn-glycerol + ATP => 1-O-hexadecyl-2-acetyl-sn-glycero-3-phosphate + ADP + H(+) [RHEA:41676]
  1-O-hexadecyl-2-(5Z,8Z,11Z,14Z-eicosatetraenoyl)-sn-glycerol + ATP => 1-O-hexadecyl-2-(5Z,8Z,11Z,14Z-eicosatetraenoyl)-sn-glycero-3-phosphate + ADP + H(+) [RHEA:40403]
  1-O-hexadecyl-2-(9Z-octadecenoyl)-sn-glycerol + ATP => 1-O-hexadecyl-2-(9Z-octadecenoyl)-sn-glycero-3-phosphate + ADP + H(+) [RHEA:40407]
  1-O-hexadecyl-sn-glycerol + ATP => 1-O-hexadecyl-sn-glycero-3-phosphate + ADP + H(+) [RHEA:41672]
  Regulation: Stimulated by calcium and phosphatidylserine.
  Location: Cytoplasm, cytosol
  Function: Diacylglycerol kinase that converts diacylglycerol/DAG into phosphatidic acid/phosphatidate/PA and regulates the respective levels of these two bioactive lipids (PubMed:8034597). Thereby, acts as a central switch between the signaling pathways activated by these second messengers with different cellular targets and opposite effects in numerous biological processes (PubMed:8034597). Also plays an important role in the biosynthesis of complex lipids. Can also phosphorylate 1-alkyl-2-acylglycerol in vitro as efficiently as diacylglycerol provided it contains an arachidonoyl group. Also involved in the production of alkyl-lysophosphatidic acid, another bioactive lipid, through the phosphorylation of 1-alkyl-2-acetyl glycerol (By similarity).
  Evidence for the pathway: curator inference (PMID:8034597)

Pathway: glycerolipid metabolism (lipid metabolism) in Sus scrofa (Pig).
